MEN1 (Homo sapiens): relations recorded in Comparative Toxicogenomics Database
Pathway Commons computed the links between genes from records about chemicals. Many just mean that two genes share a chemical or a treatment in the cited papers.

MEN1 controls expression of FOS [PMID 15090535].
MEN1 has its state changed by ADIPOQ [PMID 19081562, 29389661]; AKR1C3 [PMID 19010312, 20036328, 29389661]; BMP15 [PMID 22366471, 29389661]; BMP2 [PMID 23313114, 29389661]; CGA [PMID 19501113, 20378682, 22451503, 29389661]; CGB3 [PMID 8263139, 18191855, 19368227, 20130263, 22429990, 22461451 and 2 more]; CGB5 [PMID 8263139, 18191855, 19368227, 20130263, 22429990, 22461451 and 2 more]; CGB8 [PMID 8263139, 18191855, 19368227, 20130263, 22429990, 22461451 and 2 more]; COMT [PMID 15288375, 29389661]; CYP19A1 [PMID 9435150, 16024248, 16030167, 16054388, 16569475, 21259292 and 4 more]; CYP1A1 [PMID 29389661, 31374317]; CYP2C19 [PMID 9714305, 29389661]; ESR1 [PMID 16061840, 29389661]; ESRRA [PMID 20351196, 29389661]; FGF8 [PMID 29389661]; FGF9 [PMID 22798350, 29389661]; FSHB [PMID 8263139, 17028438, 18535249, 19081562, 19501113, 22067323 and 12 more]; GDF9 [PMID 22366471, 29389661]; HSD17B1 [PMID 16054388, 18855374, 29389661]; HSD17B12 [PMID 16166196, 17280614, 17641292, 29389661]; HSD17B2 [PMID 16054388, 29389661]; HSD17B4 [PMID 16054388, 29389661]; HSD17B7 [PMID 16054388, 29389661]; IGF1 [PMID 17656051, 19081562, 21239528, 21315524, 22798350, 23152920 and 2 more]; IGF2 [PMID 24055520, 29389661].
MEN1 has its state changed by LHB [PMID 8263139, 19394185, 23433069, 29389661]; NAMPT [PMID 23315983, 29389661]; PRL [PMID 2943108, 12650681, 29389661]; SULT1E1 [PMID 29389661]; TGFB1 [PMID 18635743, 29389661]; TNF [PMID 16030167, 29389661].
MEN1 is affected by 17beta-estradiol [PMID 29389661]; 17beta-hydroxy-17-methylestra-4,9,11-trien-3-one [PMID 28751236]; Aflatoxin B2 alpha [PMID 30157460]; CD437 [PMID 12958071]; FR900359 [PMID 37730182]; N(alpha)-methyl-L-tryptophan [PMID 31054353]; S-(1,2-dichlorovinyl)-L-cysteine [PMID 33725128]; all-trans-retinoic acid [PMID 33167477]; aristolochic acid A [PMID 33212167]; benzo[a]pyrene [PMID 27901495]; caffeine [PMID 35688186]; cisplatin [PMID 27594783]; cyclosporin A [PMID 25562108]; cyproterone acetate [PMID 28751236]; dicrotophos [PMID 28302478]; doxorubicin [PMID 22615588, 29803840]; geraniol [PMID 27683099]; leflunomide [PMID 28988120]; sunitinib [PMID 31533062]; tamoxifen [PMID 19847644]; valproic acid [PMID 21427059, 29154799, 37505509].
MEN1 is in a complex with AR; ESR1.